omega-Cyclohexylundecanoic acid
KEGG compound C12100
Also called: Cyclohexaneundecanoic acid

[Properties]
  Formula: C17H32O2
  Exact mass: 268.2402
  Mol weight: 268.43

[Classification]
  Lipids > FA  Fatty acyls > FA01 Fatty Acids and Conjugates > FA0114 Carbocyclic fatty acids

[Cross-references]
  CAS: 4277-62-7
  PubChem: 14247
  ChEBI: 29736
  LIPIDMAPS: LMFA01140007
  KNApSAcK: C00000349
  PDB-CCD: 11Z[PDBj]
  NIKKAJI: J36.759A
